rb1cc1 (ZFIN:ZDB-GENE-130206-1)
GO-CAM causal activity model. Organism: Danio rerio.

Annotated activities:
- rb1cc1 acts causally upstream of or within autophagy [mutant phenotype: PMID 27818143]